WIPF3 (Homo sapiens): relations recorded in Comparative Toxicogenomics Database
Gene-to-gene relations here were derived automatically, often by joining two papers through a shared chemical. They need not mean that one gene acts on the other.

WIPF3 has its expression controlled by NOG [PMID 27188386].
WIPF3 is affected by 2-palmitoylglycerol [PMID 37199045]; Arsenic [PMID 25304211]; FR900359 [PMID 37730182]; N(alpha)-methyl-L-tryptophan [PMID 31054353]; Resveratrol [PMID 23557933]; S-(1,2-dichlorovinyl)-L-cysteine [PMID 35811015]; aflatoxin B1 [PMID 30157460]; all-trans-retinoic acid [PMID 23830798]; aristolochic acid A [PMID 33212167]; benzo[a]pyrene [PMID 27901495]; bisphenol A [PMID 31601247]; butanal [PMID 26079696]; dorsomorphin [PMID 27188386]; entinostat [PMID 27188386]; lipopolysaccharide [PMID 35811015]; malathion [PMID 37047231]; methylmercury chloride [PMID 28001369]; nickel atom [PMID 24768652, 25583101]; phenylmercury acetate [PMID 26272509, 27188386]; propanal [PMID 26079696]; thimerosal [PMID 27188386]; valproic acid [PMID 19101580, 24935251, 27188386].